heme b biosynthesis I (aerobic)

Organism: Saccharomyces cerevisiae S288C
Source: YeastPathways SGD 22.5

Reaction steps:
1. uroporphyrinogen-III + 4 H+ => 4 CO2 + coproporphyrinogen III (EC 4.1.1.37; UROGENDECARBOX-RXN)
   enzyme: uroporphyrinogen decarboxylase, encoded by HEM12 (YDR047W)
2. coproporphyrinogen III + oxygen + 2 H+ => protoporphyrinogen IX + 2 CO2 + 2 H2O (EC 1.3.3.3; RXN0-1461)
   enzyme: aerobic coproporphyrinogen oxidase, encoded by HEM13 (YDR044W)
3. protoporphyrinogen IX + 3 oxygen => protoporphyrin IX + 3 hydrogen peroxide (EC 1.3.3.4; PROTOPORGENOXI-RXN)
   enzyme: protoporphyrinogen oxidase, encoded by HEM14 (YER014W)
4. protoporphyrin IX + Fe2+ => ferroheme b + 2 H+ (EC 4.98.1.1; PROTOHEMEFERROCHELAT-RXN)
   enzyme: protoheme ferrolyase, encoded by HEM15 (YOR176W)

Genes (4): HEM12, HEM13, HEM14, HEM15

Identifier: HEME-BIOSYNTHESIS-II
Pathway class: Heme b Biosynthesis
Part of: superpathway of heme and siroheme biosynthesis
Linked pathways: uroporphyrinogen-III -> tetrapyrrole biosynthesis
Evidence: experimental
References: PMID 2180703, 2838478, 8621563, 8473299, 11212295, 7798202, 2185242

Summary:
Tetrapyrroles are a group of molecules that contain of four pyrrole rings linked together by single-atom bridges in a cyclic or linear arrangement. Biologically important cyclic tetrapyrroles, such as chlorophyll, cobalamin, heme, and siroheme, coordinate a metal ion in their central cavity and function as cofactors in numerous biological processes. Heme, which coordinates an iron atom, functions in oxygen sensing and utilization.

To synthesize heme and other tetrapyrrole-derived compounds, S. cerevisiae utilizes a common biosynthetic pathway that leads up to the formation of the first macrocyclic intermediate, uroporphyrinogen-III, upon which the pathways diverge. In the heme biosynthetic route, four carboxyl groups are removed sequentially from the acetate side chains of uroporphyrinogen-III by uroporphyrinogen decarboxylase (Hem12p) to form coproporphyrinogen III. Decarboxylation of two of the carboxyethyl side chains of coproporphyrinogen III by coproporphyrinogen III oxidase (Hem13p) then forms protoporphyrinogen IX, which is subsequently oxidized by protoporphyrinogen oxidase (Hem14p) to yield protoporphyrin IX. In the final step, a ferrous ion is inserted into protoporphyrin IX by ferrochelatase (Hem15p), forming the end-product heme.

References: [PMID 11212295][PMID 2180703][PMID 2838478][PMID 7798202][PMID 2185242]
